One subsystem of OptFlux repository model iJK849, a genome-scale metabolic model of an organism that the file does not name: 1 reaction.

reaction | equation | compartment | EC | gene rule | PMID
Formate oxidation | form + Nicotinamide adenine dinucleotide => CO2 + Nicotinamide adenine dinucleotide - reduced | cytosol | - | - | -

Subsystem: Formate oxidation